Pathway figure: Prevalence and Mortality of Triple-Negative Breast Cancer in West Africa: Biologic and Sociocultural Factors
Paper: Prevalence and Mortality of Triple-Negative Breast Cancer in West Africa: Biologic and Sociocultural Factors. Gift C. Nwagu, et al. JCO Glob Oncol. 2021;7:GO.21.00082. PMC8457872, F2

Caption: Potential patient treatment pathway integrating traditional healers into West African health care systems.
